ADPGK-AS1 (Homo sapiens): relations recorded in Comparative Toxicogenomics Database

ADPGK-AS1 is affected by cisplatin [PMID 27392435]; rotenone [PMID 29955902].